Reaction: NADH (MNXM10) + H(+) (MNXM1) + 3-Oxo-OPC4-CoA (MNXM731107) = 3-Hydroxy-OPC4-CoA (MNXM1106936) + NAD(+) (MNXM8)
Mass and charge balanced.
Compounds:
- NADH (MNXM10; chebi:57945), C21H27N7O14P2, charge -2, SMILES NC(=O)C1=CN([C@@H]2O[C@H](COP(=O)([O-])OP(=O)([O-])OC[C@H]3O[C@@H](N4C=NC5=C4N=CN=C5N)[C@H](O)[C@@H]3O)[C@@H](O)[C@H]2O)C=CC1
- H(+) (MNXM1; mnx:PROTON), H, charge 1, SMILES [H+]
- 3-Oxo-OPC4-CoA (MNXM731107; keggC:C16338), C35H54N7O19P3S, charge 0, SMILES CC/C=C\C[C@@H]1C(=O)CC[C@@H]1CC(=O)CC(=O)SCCNC(=O)CCNC(=O)[C@H](O)C(C)(C)COP(=O)(O)OP(=O)(O)OC[C@H]1O[C@@H](N2C=NC3=C2N=CN=C3N)[C@H](O)[C@@H]1OP(=O)(O)O
- 3-Hydroxy-OPC4-CoA (MNXM1106936; keggC:C16337), C35H56N7O19P3S, charge 0, SMILES CC/C=C\C[C@@H]1C(=O)CC[C@@H]1CC(O)CC(=O)SCCNC(=O)CCNC(=O)[C@H](O)C(C)(C)COP(=O)(O)OP(=O)(O)OC[C@H]1O[C@@H](N2C=NC3=C2N=CN=C3N)[C@H](O)[C@@H]1OP(=O)(O)O
- NAD(+) (MNXM8; chebi:57540), C21H26N7O14P2, charge -1, SMILES NC(=O)C1=CC=C[N+]([C@@H]2O[C@H](COP(=O)([O-])OP(=O)([O-])OC[C@H]3O[C@@H](N4C=NC5=C4N=CN=C5N)[C@H](O)[C@@H]3O)[C@@H](O)[C@H]2O)=C1

The same reaction in each source database:
- KEGG: 3-Hydroxy-OPC4-CoA + NAD+ <=> 3-Oxo-OPC4-CoA + NADH + H+
- ModelSEED: NAD + 3-Hydroxy-OPC4-CoA = NADH + H+ + 3-Oxo-OPC4-CoA

Names: R07898; long-chain-3-hydroxyacyl-CoA dehydrogenase; 3-hydroxyacyl-CoA dehydrogenase
EC numbers: 1.1.1.211 (long-chain-3-hydroxyacyl-CoA dehydrogenase); 1.1.1.35 (3-hydroxyacyl-CoA dehydrogenase)
Source identifiers: KEGG R07898, ModelSEED rxn07688
MetaNetX MNXR191310
